Curated chemical-gene interactions, Comparative Toxicogenomics Database
Organism: Mus musculus

The compound results in decreased expression of protein:
- Alb (PMID 33022361)

The compound results in increased expression of mRNA:
- Slpi (PMID 28115652)

The compound results in increased expression of protein:
- Slpi (PMID 28115652)

Effects on cell and tissue processes:
- the compound affects ATP metabolic process, in Hepatocytes, Spheroids, Cellular (PMID 33022361)
- [the compound affects ATP metabolic process] which results in decreased abundance of Adenosine Triphosphate, in Hepatocytes, Spheroids, Cellular (PMID 33022361)

Compound: Tolvaptan (MeSH D000077602)
